A glycan

[Properties]
  Mass: 1217.1 (PP-Dol)
  Composition: (GlcNAc)2 (Man)5 (PP-Dol)1

[Pathways]
  N-Glycan biosynthesis (map00510)
  Metabolic pathways (map01100)

[Modules]
  N-glycan precursor biosynthesis (M00055)

[Networks]
  N-Glycan biosynthesis (nt06015)

This glycan is (GlcNAc)2 (Man)5 (PP-Dol)1.
KEGG glycan G00006

[Comment]
  Same as: C05864
